Pathway figure: Targeting the Integrated Stress Response in Cancer Therapy
Paper: Targeting the Integrated Stress Response in Cancer Therapy. Xiaobing Tian, et al. Front Pharmacol. 2021;12:747837. PMC8498116, F1
Text mining of the figure suggests these Homo sapiens genes: ELF2, ATF4, EIF2A
Text mining of the figure suggests these Mus musculus genes: Elf2, Atf4, Eif2a

Caption: Integrated stress responses signaling pathway. ER stress, mitochondria stress or heme depletion, amino acid deficiency and ds-RNA virus infection activate PERK, HRI, GCN2 and PKR sensor kinases, leading to phosphorylation of eIF2α. eIF2α phosphorylation causes global inhibition of protein synthesis but selective translation of ATF4 mRNA. ATF4 binds to DNA targets to regulate the expression of genes that promote cellular adaptation, survival and apoptosis. Feedback regulation of ISR is regulated by constitutively expressed phosphatase complex CReP-PP1 and inducible phosphatase GADD34-PP1, which dephosphorylate eIF2α and attenuate or terminate ISR. AA, Amino acid; ER, Endoplasmic reticulum.
